Complex: Nuclear meiotic cohesin complex, C2M-SA variant
Organism: Drosophila melanogaster
Complex Portal accession: CPX-2780

Required for sister chromatid cohesion during mitotic cell division, which enables cells to attach sister kinetochores to microtubules with opposing polarity (bi-orientation) and subsequently resists the tendency of these microtubules to pull chromatids toward opposite spindle poles.

Properties: Before the commencement of replication, the cohesin complex is loaded onto DNA. The arms of the SMC1/3 molecules embrace the DNA, thereby forming a ring of approx. 40 nm diameter. The head domains of SMC1 and SMC3 are locked together by c(2)M. Cohesion might be generated as the replication fork passes through the ring, entrapping both sister chromatids inside. At the metaphase to anaphase transition,c(2)M is cleaved by separase, thereby opening the lock of the SMC1/3 head domains. The ring opens and sister chromatids can be pulled to opposite spindle poles. c(2)M is required to efficiently recruit meiotic axis proteins and evenly distribute these along the meiotic chromosomes.

Gene Ontology: establishment of meiotic sister chromatid cohesion (GO:0034089); nucleus (GO:0005634); chromatin binding (GO:0003682); meiotic cohesin complex (GO:0030893)

Components:
- SMC1 (UniProt Q9VCD8)
- c(2)M (UniProt Q9VJL5)
- SA1 (UniProt Q9VM62)
- SMC3 (UniProt Q9VXE9)

Comment: PSI-XML 2.5 interaction id 6630
Evidence: biological system reconstruction evidence based on inference from background scientific knowledge used in manual assertion (ECO:0005547)
References: PMID 27291057, PMID 19308700, PMID 12593793, PMID 30479058